wnk1b (ZFIN:ZDB-GENE-030131-2656)
Organism: Danio rerio
Type: Gene Ontology causal activity model

Annotated activities:
- wnk1b acts causally upstream of or within angiogenesis [mutant phenotype: PMID 25171174]
- wnk1b acts causally upstream of or within posterior lateral line neuromast development [mutant phenotype: PMID 23300475]